HELB (helicase (DNA) B)
Signalling relations curated in SPIKE. Organism: Homo sapiens.

- Upstream: ATM regulates (effect not stated) HELB by phosphorylation [Matsuoka 2007, PMID 17525332]